Automatic matches of the figure's words to Homo sapiens gene names (unchecked): KIF14, CEP164, SCLT1, FBF1, SMO, DAP

Caption: Final scheme. Graphic summary of prominent phenotypes observed after KIF14 depletion and effects AURA inhibitionDAP, distal appendage proteins; KD, siRNA knockdown; sDA, subdistal appendage. KIF14 localizes to the ciliary axoneme. KIF14-depleted cells have increased pAURA levels on BBs, decreased intensities of distal appendage proteins FBF1 and SCLT1, and changed distribution of IFT57 and IFT88. This in turn leads to lower proportion of ciliated cells, reduced ciliary length, and failure to respond to HH pathway activation (reduced SMO ciliary localization and diminished expression of target gene Gli1). Treatment of KIF14-depleted cells by AURA inhibitor rescues the localization defects of FBF1, SCLT1, IFT57, and IFT88; defective cilia formation; and reduced ciliary length but fails to restore competence of KIF14-depleted primary cilia to respond to HH pathway activation.
Paper: KIF14 controls ciliogenesis via regulation of Aurora A and is important for Hedgehog signaling. Petra Pejskova, et al. J Cell Biol. 2020 Jun 1;219(6):e201904107. PMC7265313, F9
Pathway figure: Final scheme
